AKR1C2
Organism: Homo sapiens

Complexes listed under this subunit:
- AKR1C2 x2 [PDB; PDB:4jq1, PDB:2hdj, PDB:4l1w, PDB:4jtq, PDB:1j96, PDB:1xjb, PDB:4l1x, PDB:1ihi]